Activation of the canonical mTORC1 signaling by BMT2/SAMTOR in response to S-adenosyl-L-methionine influx (Human)
GO-CAM causal activity model. Organism: Homo sapiens.

Activities in causal order:
1. S-adenosyl-L-methionine binding, enabled by SAMTOR [direct assay: PMID 29123071]
   part of: positive regulation of TORC1 signaling (part of cellular response to methionine) [PMID 29123071]
   removes input for (-) step 2 (KICSTOR complex protein-membrane adaptor activity) [direct assay: PMID 29123071]

2. protein-membrane adaptor activity, enabled by KICSTOR complex [direct assay: PMID 28199306]
   input: GATOR1 complex [PMID 28199306]
   occurs in: lysosomal membrane [PMID 28199306]
   part of: protein localization to lysosome (part of negative regulation of TORC1 signaling (part of cellular response to amino acid starvation)) [PMID 28199306]
   directly positively regulates (+) step 5 (NPRL2 GTPase activator activity) [direct assay: PMID 28199306]; step 3 (DEPDC5 small GTPase binding) [direct assay: PMID 28199306]

3. small GTPase binding, enabled by DEPDC5 [direct assay: PMID 35338845]
   input: RRAGA [PMID 35338845]; RRAGC [PMID 35338845]
   occurs in: lysosomal membrane [PMID 28199306]
   part of: negative regulation of TORC1 signaling (part of cellular response to amino acid starvation) [PMID 35338845]
   directly negatively regulates (-) step 4 (RRAGC GDP binding) [direct assay: PMID 35338845]

4. GDP binding, enabled by RRAGC [direct assay: PMID 31601708, PMID 31601764]
   occurs in: lysosomal membrane [PMID 31601708]
   part of: positive regulation of TORC1 signaling (part of cellular response to nutrient levels) [PMID 31601708]
   directly positively regulates (+) step 8 (RRAGA protein-membrane adaptor activity) [direct assay: PMID 31601708, PMID 31601764]; step 7 (RRAGC protein-membrane adaptor activity) [direct assay: PMID 31601708, PMID 31601764]

5. GTPase activator activity, enabled by NPRL2 [direct assay: PMID 30651352, PMID 35338845]
   input: RRAGA [PMID 30651352, PMID 35338845]
   occurs in: lysosomal membrane [PMID 28199306]
   part of: negative regulation of TORC1 signaling (part of cellular response to amino acid starvation) [PMID 30651352, PMID 35338845]
   directly negatively regulates (-) step 6 (RRAGA GTP binding) [direct assay: PMID 30651352, PMID 35338845]

6. GTP binding, enabled by RRAGA [direct assay: PMID 31601708, PMID 31601764]
   occurs in: lysosomal membrane [PMID 31601764]
   part of: positive regulation of TORC1 signaling (part of cellular response to nutrient levels) [PMID 31601708, PMID 31601764]
   directly positively regulates (+) step 8 (RRAGA protein-membrane adaptor activity) [direct assay: PMID 31601708, PMID 31601764]; step 7 (RRAGC protein-membrane adaptor activity) [direct assay: PMID 31601708, PMID 31601764]

7. protein-membrane adaptor activity, enabled by RRAGC [direct assay: PMID 31601708]
   input: TORC1 complex [PMID 31601708]
   occurs in: lysosomal membrane [PMID 31601708]
   part of: protein localization to lysosome (part of positive regulation of TORC1 signaling (part of cellular response to nutrient levels)) [PMID 31601708]
   directly positively regulates (+) step 9 (RHEB protein serine/threonine kinase activator activity) [direct assay: PMID 31601708]

8. protein-membrane adaptor activity, enabled by RRAGA [direct assay: PMID 31601708]
   input: TORC1 complex [PMID 31601708]
   occurs in: lysosomal membrane [PMID 31601708]
   part of: protein localization to lysosome (part of positive regulation of TORC1 signaling (part of cellular response to nutrient levels)) [PMID 31601708]
   directly positively regulates (+) step 9 (RHEB protein serine/threonine kinase activator activity) [direct assay: PMID 31601708]

9. protein serine/threonine kinase activator activity, enabled by RHEB [direct assay: PMID 15854902, PMID 29236692]
   input: MTOR [PMID 15854902, PMID 29236692]
   occurs in: lysosomal membrane [PMID 24529379]
   part of: positive regulation of TORC1 signaling (part of cellular response to nutrient levels) [PMID 29236692]
   directly positively regulates (+) step 14 (MTOR protein serine/threonine kinase activity) [direct assay: PMID 15854902, PMID 29236692]; step 10 (MTOR protein serine/threonine kinase activity) [direct assay: PMID 15854902, PMID 29236692]

10. protein serine/threonine kinase activity, enabled by MTOR [direct assay: PMID 12087098, PMID 29750193]
   input: RPS6KB2 [PMID 12087098, PMID 29750193]; RPS6KB1 [PMID 29750193]
   occurs in: lysosomal membrane [PMID 30956113]
   part of: TORC1 signaling (part of cellular response to nutrient levels) [PMID 12087098]
   directly positively regulates (+) step 12 (RPS6KB2 protein serine/threonine kinase activity) [direct assay: PMID 12087098, PMID 29750193]; step 11 (RPS6KB1 protein serine/threonine kinase activity) [direct assay: PMID 12087098, PMID 29750193]

11. protein serine/threonine kinase activity, enabled by RPS6KB1 [direct assay: PMID 1922062]
   input: RPS6 [PMID 1922062]
   part of: positive regulation of translational initiation [PMID 1922062]
   directly positively regulates (+) step 13 (RPS6 structural constituent of ribosome) [direct assay: PMID 1922062]

12. protein serine/threonine kinase activity, enabled by RPS6KB2 [direct assay: PMID 29750193]
   input: RPS6 [PMID 29750193]
   part of: positive regulation of translational initiation [PMID 29750193]
   directly positively regulates (+) step 13 (RPS6 structural constituent of ribosome) [direct assay: PMID 29750193]

13. structural constituent of ribosome, enabled by RPS6 [direct assay: PMID 34314702, PMID 8706699]
   occurs in: cytosolic ribosome [PMID 8706699]
   part of: cytoplasmic translation [PMID 34314702, PMID 8706699]

14. protein serine/threonine kinase activity, enabled by MTOR [direct assay: PMID 29750193]
   input: EIF4EBP1 [PMID 29750193]
   occurs in: lysosomal membrane [PMID 30956113]
   part of: positive regulation of translational initiation (part of TORC1 signaling (part of cellular response to nutrient levels)) [PMID 29750193]
   directly negatively regulates (-) step 15 (EIF4EBP1 translation repressor activity) [direct assay: PMID 29750193]

15. translation repressor activity, enabled by EIF4EBP1 [direct assay: PMID 22578813]
   input: EIF4E [PMID 22578813]
   part of: negative regulation of translational initiation [PMID 22578813]

Gene products: DEPDC5, EIF4E, EIF4EBP1, MTOR, NPRL2, RHEB, RPS6, RPS6KB1, RPS6KB2, RRAGA, RRAGC, SAMTOR